Reaction: 2-O-(3'-hydroxy)geranyl-3-O-geranyl-sn-glycerol-1-phospho-3'-sn-glycerol (MNXM91917) + phosphate (MNXM9) = 2-O-(3'-hydroxy)geranyl-3-O-geranyl-sn-glycerol-1-phospho-3'-sn-glycerol phosphate (MNXM91918) + H2O (WATER)
Not balanced or not checked.
Compounds:
- 2-O-(3'-hydroxy)geranyl-3-O-geranyl-sn-glycerol-1-phospho-3'-sn-glycerol (MNXM91917; biggM:3hdggpg)
- phosphate (MNXM9; chebi:43474), HO4P, charge -2, SMILES [H]OP(=O)([O-])[O-]
- 2-O-(3'-hydroxy)geranyl-3-O-geranyl-sn-glycerol-1-phospho-3'-sn-glycerol phosphate (MNXM91918; biggM:3hdggpgp)
- H2O (WATER; mnx:WATER), H2O, charge 0, SMILES [H]O[H]

The same reaction in each source database:
- BiGG: Phosphate + 2-O-(3'-hydroxy)geranyl-3-O-geranyl-sn-glycerol-1-phospho-3'-sn-glycerol = H2O H2O + 2-O-(3'-hydroxy)geranyl-3-O-geranyl-sn-glycerol-1-phospho-3'-sn-glycerol phosphate
- ModelSEED: H2O + 2-O-(3'-hydroxy)geranyl-3-O-geranyl-sn-glycerol-1-phospho-3'-sn-glycerol phosphate = Phosphate + 2-O-(3'-hydroxy)geranyl-3-O-geranyl-sn-glycerol-1-phospho-3'-sn-glycerol

Names: digeranyl-sn-glycerol-1-phospho-3'-sn-glycerol phosphatase (hydroxy); DGGPGP2

Source identifiers: BiGG DGGPGP2, ModelSEED rxn10488
MetaNetX MNXR97319
